Reaction catalysed:
- (6S)-NADHX + ATP = ADP + phosphate + NADH + H(+)
- (6S)-NADPHX + ATP = ADP + phosphate + NADPH + H(+)
Rhea reactions: (6S)-NADHX + ATP = ADP + phosphate + NADH + H(+) (RHEA:19017); (6S)-NADPHX + ATP = ADP + phosphate + NADPH + H(+) (RHEA:32231)
Cofactors recorded on its proteins: Mg(2+) (42)

Swiss-Prot proteins (42 in 41 organisms):
- Aedes aegypti (Yellowfever mosquito) (Culex aegypti): AAEL000673 (Q17NP0)
- Ajellomyces capsulatus (strain G186AR / H82 / ATCC MYA-2454 / RMSCC 2432) (Darling's disease fungus) (Histoplasma capsulatum): HCBG_01775 (C0NFV9)
- Anopheles darlingi (Mosquito): AND_008360 (E3XDZ8)
- Arabidopsis thaliana (Mouse-ear cress): At5g19150 (Q94AF2)
- Aspergillus fumigatus (strain ATCC MYA-4609 / CBS 101355 / FGSC A1100 / Af293) (Neosartorya fumigata): AFUA_2G10120 (Q4X1F8)
- Aspergillus nidulans (strain FGSC A4 / ATCC 38163 / CBS 112.46 / NRRL 194 / M139) (Emericella nidulans): AN5994 (Q5B0D6)
- Batrachochytrium dendrobatidis (strain JAM81 / FGSC 10211) (Frog chytrid fungus): BATDEDRAFT_10166 (F4NZ38)
- Bos taurus (Bovine): NAXD (E1BNQ4)
- Caenorhabditis briggsae: CBG06820 (A8X354)
- Caenorhabditis elegans: R107.2 (P32740)
- Candida albicans (strain SC5314 / ATCC MYA-2876) (Yeast): CAALFM_C602030CA (Q59M69)
- Candida albicans (strain WO-1) (Yeast): CAWG_05164 (C4YSU5)
- Canis lupus familiaris (Dog) (Canis familiaris): NAXD (E2QUI9)
- Ciona intestinalis (Transparent sea squirt) (Ascidia intestinalis): Cin.36927 (F6RCC2)
- Coprinopsis cinerea (strain Okayama-7 / 130 / ATCC MYA-4618 / FGSC 9003) (Inky cap fungus) (Hormographiella aspergillata): CC1G_00865 (A8N8Z0)
- Cryptococcus deneoformans (strain JEC21 / ATCC MYA-565) (Cryptococcus neoformans var. neoformans serotype D): CNL05250 (Q5K8L4)
- Danio rerio (Zebrafish) (Brachydanio rerio): naxd (F1Q575)
- Dictyostelium discoideum (Social amoeba): DDB_G0290799 (Q54FJ9)
- Drosophila melanogaster (Fruit fly): Naxd (Q9VVW8)
- Drosophila pseudoobscura pseudoobscura (Fruit fly): GA25285 (B5DHB2)
- Entamoeba histolytica (strain ATCC 30459 / HM-1:IMSS / ABRM): EHI_194450 (C4LZV8)
- Fusarium vanettenii (strain ATCC MYA-4622 / CBS 123669 / FGSC 9596 / NRRL 45880 / 77-13-4) (Fusarium solani subsp. pisi): NECHADRAFT_98759 (C7YKN8)
- Heterostelium pallidum (strain ATCC 26659 / Pp 5 / PN500) (Cellular slime mold) (Polysphondylium pallidum): PPL_12517 (D3BMU4)
- Homo sapiens (Human): NAXD (Q8IW45)
- Ixodes scapularis (Black-legged tick) (Deer tick): ISCW003308 (B7PBI5)
- Macaca mulatta (Rhesus macaque): NAXD (F7E727)
- Mus musculus (Mouse): Naxd (Q9CZ42)
- Mycosarcoma maydis (Corn smut fungus) (Ustilago maydis): UMAG_05844 (Q4P219)
- Nematostella vectensis (Starlet sea anemone): v1g162096 (A7RRZ8)
- Neurospora crassa (strain ATCC 24698 / 74-OR23-1A / CBS 708.71 / DSM 1257 / FGSC 987): NCU02513 (Q7SHU9)
- Parastagonospora nodorum (strain SN15 / ATCC MYA-4574 / FGSC 10173) (Glume blotch fungus) (Phaeosphaeria nodorum): SNOG_04206 (Q0UVK8)
- Pediculus humanus subsp. corporis (Body louse): PHUM417680 (E0VSF4)
- Phaeodactylum tricornutum (strain CCAP 1055/1): PHATRDRAFT_19831 (B7FXE8)
- Physcomitrium patens (Spreading-leaved earth moss) (Physcomitrella patens): PHYPADRAFT_121160 (A9RY03)
- Pongo abelii (Sumatran orangutan) (Pongo pygmaeus abelii): NAXD (Q5R824)
- Puccinia graminis f. sp. tritici (strain CRL 75-36-700-3 / race SCCL) (Black stem rust fungus): PGTG_19583 (E3LAQ9), PGTG_19074 (E3L9T1)
- Rattus norvegicus (Rat): Naxd (D4AAT7)
- Saccharomyces cerevisiae (strain ATCC 204508 / S288c) (Baker's yeast): NNR2 (P36059)
- Schizosaccharomyces pombe (strain 972 / ATCC 24843) (Fission yeast): SPCC61.03 (O94347)
- Sorghum bicolor (Sorghum) (Sorghum vulgare): Sb05g010020 (C5Y210)
- Vitis vinifera (Grape): VIT_05s0020g02800 (F6HDM2)

This is EC 4.2.1.93, ATP-dependent NAD(P)H-hydrate dehydratase.
Other names: ATP-dependent H4NAD(P)OH dehydratase
Class: Lyases (EC 4.-.-.-) > Carbon-oxygen lyases (EC 4.2.-.-) > Hydro-lyases (EC 4.2.1.-)
Comments:
- Acts equally well on hydrated NADH and hydrated NADPH.
- NAD(P)H spontaneously hydrates to both the (6S)- and (6R)- isomers, and these are interconverted by EC 5.1.99.6, to a 60:40 ratio.
- Hence EC 4.2.1.93 together with EC 5.1.99.6 can restore the mixture of hydrates into NAD(P)H.
- The enzyme from eukaryotes has no activity with ADP, contrary to the enzyme from bacteria (cf. EC 4.2.1.136).
